Pathway: L-tryptophan biosynthesis
Organism: Phocaeicola vulgatus (strain ATCC 8482 / DSM 1447 / JCM 5826 / CCUG 4940 / NBRC 14291 / NCTC 11154) (Bacteroides vulgatus)

Class: Amino-acid biosynthesis

Sub-pathway: L-tryptophan from chorismate
Step 2 of 5: Anthranilate phosphoribosyltransferase, gene trpD (BVU_4090), UniProt A6L7M8, EC 2.4.2.18
  N-(5-phospho-beta-D-ribosyl)anthranilate + diphosphate = 5-phospho-alpha-D-ribose 1-diphosphate + anthranilate [RHEA:11768]
  Cofactors: Mg(2+)
  Evidence for the pathway: by sequence model
Step 3 of 5: N-(5'-phosphoribosyl)anthranilate isomerase, gene trpF (BVU_4092), UniProt A6L7N0, EC 5.3.1.24
  N-(5-phospho-beta-D-ribosyl)anthranilate = 1-(2-carboxyphenylamino)-1-deoxy-D-ribulose 5-phosphate [RHEA:21540]
  Evidence for the pathway: by sequence model
Step 5 of 5: Tryptophan synthase alpha chain, gene trpA (BVU_4093), UniProt A6L7N1, EC 4.2.1.20
  (1S,2R)-1-C-(indol-3-yl)glycerol 3-phosphate + L-serine = D-glyceraldehyde 3-phosphate + L-tryptophan + H2O [RHEA:10532]
  Function: The alpha subunit is responsible for the aldol cleavage of indoleglycerol phosphate to indole and glyceraldehyde 3-phosphate.
  Evidence for the pathway: by sequence model
Step 5 of 5: Tryptophan synthase beta chain, gene trpB (BVU_4087), UniProt A6L7M5, EC 4.2.1.20
  (1S,2R)-1-C-(indol-3-yl)glycerol 3-phosphate + L-serine = D-glyceraldehyde 3-phosphate + L-tryptophan + H2O [RHEA:10532]
  Cofactors: pyridoxal 5'-phosphate
  Function: The beta subunit is responsible for the synthesis of L-tryptophan from indole and L-serine.
  Evidence for the pathway: by sequence model
